Pathway figure: Mechanisms of HSP60 mediated cytoprotection
Paper: Targeting Heat Shock Proteins in Cancer: A Promising Therapeutic Approach. Suman Chatterjee, et al. Int J Mol Sci. 2017 Sep;18(9):1978. PMC5618627, F5
Possible Homo sapiens genes, matched automatically to the figure's text: TP53, BAX, HSPD1

Caption: Mechanisms of HSP60 mediated cytoprotection. HSP60 regulates apoptosis via two mechanisms–modulation of mitochondrial survivin (SVV) stability and control of p53 expression. HSP60 is an SVV associated protein as it complexes with survivin in the mitochondria to stabilize SVV. Moreover, HSP60 also forms a complex with p53, which decreases the stability of p53, thus inhibiting the pro-apoptotic functions of p53 in cancer cells. Silencing of HSP60 leads to loss of chaperonage function leading to the loss of SVV which results in activation of the mitochondrial apoptotic pathway. In addition, HSP60 silencing leads to enhanced stabilization of p53 proteins leading to p53-dependent transcription of apoptotic factors like BAX that ultimately promote cell death (based on Ghosh et al., []).
